phosphatidylglycerol biosynthesis II

Organisms with evidence: Arabidopsis thaliana col, Glycine max, Limnanthes douglasii, Pisum sativum, Ricinus communis, Triticum aestivum, Vigna radiata radiata
Source: MetaCyc

Identifier: PWY4FS-8
Pathway class: Phosphatidylglycerol Biosynthesis
Sub-pathways: CDP-diacylglycerol biosynthesis I
Expected taxonomic range: Eukaryota; Bacteria
References: PMID 16774646

Summary:
Phosphatidylglycerol is the only phospholipid found in chloroplast thylakoids, and is critical for the structural and functional integrity of the thylakoid membranes.

The acyl donors for the two acyltransferase reactions leading to the formation of a 1,2-diacyl-sn-glycerol 3-phosphate, the precursor of phosphatidylglycerol, can be either an acyl-ACP or an acyl-CoA, depending on the location of the pathway. In plants the biosynthesis of phosphatidylglycerol can occur at three subcellular locations - chloroplast, mitochondrion and ER. In the plastid (see phosphatidylglycerol biosynthesis I (plastidic)), phosphatidylglycerol is assembled de novo from the newly synthesized fatty acids, and acyl-ACPs are the acyl donors [PMID 16774646]. In the non-plastidic pathway depicted here acyl-CoA are used as the acyl-donor [Moore82].

Reaction steps:
1. glycerone phosphate + NAD(P)H + H+ => sn-glycerol 3-phosphate + NAD(P)+ (EC 1.1.1.94; GLYC3PDEHYDROGBIOSYN-RXN)
   enzyme: glycerol-3-phosphate dehydrogenase [Clostridium acetobutylicum], encoded by gpsA (CA_C1712)
   enzyme: glycerol-3-phosphate dehydrogenase [Escherichia coli], encoded by gpsA (b3608); inhibited by sn-glycerol 3-phosphate (competitive), palmitoyl-CoA (noncompetitive), a long-chain fatty acyl-CoA; located in cytosol
   enzyme: glycerol-3-phosphate dehydrogenase [Synechocystis sp. PCC 6803], encoded by gpsA (slr1755)
2. an acyl-CoA + sn-glycerol 3-phosphate => a 1-acyl-sn-glycerol 3-phosphate + coenzyme A (EC 2.3.1.15; RXN-1381)
   enzyme: glycerol-3-phosphate O-acyltransferase [Arabidopsis thaliana], encoded by GPAT9 (At5g60620)
   enzyme: acyl-CoA:sn-glycerol-3-phosphate 1-O-acyltransferase [Escherichia coli], encoded by plsB (b4041); activated by Mg2+, spermidine; inhibited by L-glyceraldehyde 3-phosphate (competitive), 3,4,-dihydroxybutylphosphonate (mixed), ACP-MONOMER, DL-glyceraldehyde 3-phosphate (mixed), 1,3-propanediol-P (mixed), coenzyme A, diacetyl, phenylglyoxal, ethyleneglycol phosphate (mixed), glycerone phosphate (mixed), phosphate (competitive); located in inner membrane (sensu Gram-negative Bacteria)
   enzyme: glycerol-3-phosphate-O-acyltransferase [Saccharomyces cerevisiae], encoded by SCT1 (YBL011W), GPT2 (YKR067W)
   enzyme: glycerol 3-phosphate acyltransferase [Homo sapiens], encoded by GPAM (Q9HCL2); located in plasma membrane (sensu Animalia), mitochondrial inner membrane, mitochondrial outer membrane, mitochondrion
3. an acyl-CoA + a 1-acyl-sn-glycerol 3-phosphate => a 1,2-diacyl-sn-glycerol 3-phosphate + coenzyme A (EC 2.3.1.51; RXN-1623)
   enzyme: lysophosphatidate acyltransferase, gene not recorded
   enzyme: 1-acyl-sn-glycerol-3-phosphate acyltransferase epsilon [Homo sapiens], encoded by AGPAT5 (Q9NUQ2); located in membrane
   enzyme: 1-acyl-sn-glycerol-3-phosphate acyltransferase gamma [Homo sapiens], encoded by AGPAT3 (UNQ759/PRO1490)
   enzyme: acyl-CoA:1-acyl-sn-glycerol-3-phosphate 2-O-acyltransferase [Escherichia coli], encoded by plsC (b3018); located in inner membrane (sensu Gram-negative Bacteria)
   enzyme: 1-acyl-sn-glycerol-3-phosphate acyltransferase beta [Homo sapiens], encoded by AGPAT2 (O15120); located in membrane
   enzyme: 1-acyl-sn-glycerol-3-phosphate acyl transferase [Saccharomyces cerevisiae], encoded by SLC1 (YDL052C)
   enzyme: 1-acyl-sn-glycerol-3-phosphate acyltransferase delta [Homo sapiens], encoded by AGPAT4 (UNQ499/PRO1016)
   enzyme: 1-acyl-sn-glycero-3-phosphate acyltransferase [Homo sapiens], encoded by AGPAT1 (Q99943); located in endoplasmic reticulum membrane
   enzyme: lysophosphatidate acyltransferase [Limnanthes douglasii], encoded by LAT1, LAT2
4. CTP + a 1,2-diacyl-sn-glycerol 3-phosphate + H+ => a CDP-diacylglycerol + diphosphate (EC 2.7.7.41; CDPDIGLYSYN-RXN)
   enzyme: phosphatidate cytidylyltransferase [Arabidopsis thaliana], encoded by VTE5 (At5g04490); located in chloroplast membrane
   enzyme: phosphatidate cytidylyltransferase, gene not recorded (protein phosphatidate cytidylyltransferase 1)
   enzyme: CTP:phosphatidate cytidyltransferase [Escherichia coli], encoded by cdsA (b0175); located in inner membrane (sensu Gram-negative Bacteria)
   enzyme: CDP-diacylglycerol synthase [Arabidopsis thaliana], encoded by AT1G62430 (At1g62430); located in membrane
   enzyme: CDP-diacylglycerol synthase, gene not recorded
   enzyme: phosphatidate cytidylyltransferase [Staphylococcus aureus], encoded by cdsA (SAV1261)
   enzyme: phosphatidate cytidylyltransferase [Homo sapiens], encoded by CDS1; located in membrane, endoplasmic reticulum
   enzyme: phosphatidate cytidylyltransferase [Homo sapiens], encoded by CDS2; located in mitochondrial inner membrane
5. a CDP-diacylglycerol + sn-glycerol 3-phosphate => CMP + 1-(3-sn-phosphatidyl)-sn-glycerol 3-phosphate + H+ (EC 2.7.8.5; PHOSPHAGLYPSYN-RXN)
   enzyme: phosphatidylglycerolphosphate synthase, gene not recorded; cofactors: Mn2+; activated by Triton X-100
   enzyme: CDP-diacylglycerol glycerol-3-phosphate 3-phosphatidyltransferase [Arabidopsis thaliana], encoded by PGPS1 (At2g39290); cofactors: Mn2+; activated by Triton X-100; inhibited by Ca2+
   enzyme: CDP-diacylglycerol--glycerol-3-phosphate 3-phosphatidyltransferase [Staphylococcus aureus], encoded by pgsA (Q2FZ11)
   enzyme: CDP-diacylglycerol--glycerol-3-phosphate 3-phosphatidyltransferase [Homo sapiens], encoded by PGS1 (Q32NB8)
   enzyme: phosphatidylglycerolphosphate synthase [Arabidopsis thaliana], encoded by PGPS2 (At3g55030); cofactors: Mn2+; activated by Triton X-100; inhibited by Ca2+
   enzyme: CDP-diacylglycerol—glycerol-3-phosphate 3-phosphatidyltransferase [Escherichia coli], encoded by pgsA (b1912); cofactors: Mg2+; inhibited by Ca2+, a CDP-diacylglycerol, a CDP-diacylglycerol (uncompetitive), L-glyceraldehyde 3-phosphate (competitive), sn-glycerol 3-phosphate; located in inner membrane (sensu Gram-negative Bacteria)
   follows step 1
6. 1-(3-sn-phosphatidyl)-sn-glycerol 3-phosphate + H2O => an L-1-phosphatidyl-sn-glycerol + phosphate (EC 3.1.3.27; PGPPHOSPHA-RXN)
   enzyme: phosphatidylglycerophosphatase [Staphylococcus aureus], encoded by pgpB (Q2FYL6)
   enzyme: phosphatidylglycerophosphatase [Escherichia coli], encoded by pgpB (b1278); located in inner membrane (sensu Gram-negative Bacteria), outer membrane (sensu Gram-negative Bacteria)
   enzyme: phosphatidylglycerolphosphate phosphatase, gene not recorded; cofactors: Mg2+; inhibited by Mn2+, Triton X-100
   enzyme: phosphatidylglycerophosphatase [Escherichia coli], encoded by pgpC (b2560); cofactors: Mg2+; inhibited by phosphate, Hg2+, sodium fluoride; located in inner membrane (sensu Gram-negative Bacteria)
   enzyme: phosphatidylglycerophosphatase [Escherichia coli], encoded by pgpA (b0418); cofactors: Mg2+; located in inner membrane (sensu Gram-negative Bacteria)

Genes (27): gpsA, GPAT9, plsB, SCT1, GPT2, GPAM, AGPAT5, AGPAT3, plsC, AGPAT2, SLC1, AGPAT4, AGPAT1, LAT1, LAT2, VTE5, cdsA, AT1G62430, CDS1, CDS2, PGPS1, pgsA, PGS1, PGPS2, pgpB, pgpC, pgpA
